Reaction: H+ + NADPH + O2 + Benzydamine <-> H2O + NADP+ + Benzydamine N-oxide (SABIO-RK)

Homo sapiens: flavin-containing monooxygenase (EC 1.14.13.8), FMO3 (P31513). Source: Functional characterization of genetic variants of human FMO3 associated with trimethylaminuria (PMID 17531949).
  NADPH + Benzydamine + H+ + O2 => NADP+ + Benzydamine N-oxide + H2O; rate law Michaelis-Menten; recombinant; pH 7.4, 37 °C; concentration(Benzydamine) 5e-06 to 0.001 M, concentration(NADPH) 0.0005 M, Km(Benzydamine) 4.3e-05 ± 4e-06 M, kcat 0.4333 ± 0.05 s^-1
  NADPH + O2 + Benzydamine + H+ => NADP+ + Benzydamine N-oxide + H2O
  Benzydamine + H+ + NADPH + O2 => Benzydamine N-oxide + H2O + NADP+
  Benzydamine + NADPH + O2 + H+ => NADP+ + Benzydamine N-oxide + H2O
  H+ + O2 + NADPH + Benzydamine => H2O + NADP+ + Benzydamine N-oxide
  Benzydamine + NADPH + O2 + H+ => Benzydamine N-oxide + NADP+ + H2O
  NADPH + Benzydamine + H+ + O2 => NADP+ + H2O + Benzydamine N-oxide